Pathway figure: Molecular genetics of osteosarcoma
Paper: Molecular genetics of osteosarcoma. Kirby Rickel, et al. Bone. ;102:69-79. PMC5393957, F2
Possible Homo sapiens genes, matched automatically to the figure's text: GRB2, NF1, PTEN, PDK1, TSC1, TSC2, MTOR, RHEB, GSK3B, NF2, TFEB, ACLY, FASN, EIF4E

Caption: Simplified summary of mutated and/or dysregulated genes in human and mouse osteosarcoma (OS) that participate in the mTROC1 signaling pathway. In the presence of growth factors (e.g. Insulin) or other stimuli, receptor tyrosine kinase (RTK) intracellular domains are trans-phosphorylated, leading to the recruitment of the regulatory subunit of class IA PI3K, p85 (encoded by gene PIK3R1) and release of the catalytic subunit p100 (encoded by gene PIK3CA). One of the signaling components activating PI3K is Ras. Binding of a ligand to RTKs promotes dimerization of the receptor and subsequent autophosphorylation of tyrosine residues. This allows the RTK to interact with SH2 domain–containing proteins, such as Growth Factor Receptor Bound Protein 2 (GRB2), that can bind and activate Son of Sevenless (SOS), which in turn, activates RAS. Neurofibromin 1 (NF1) negatively regulates this process. Thus, p110 is activated by RAS independently of p85. Upon activation, PI3K catalyzes the formation of the second messenger phosphatidylinositol-3,4,5-trisphosphate (PIP3) at the plasma membrane, which can be down-regulated by the tumor suppressor, phosphatase and tensin homolog (PTEN). Increased PIP3 levels lead to the recruitment of PIP3-binding proteins, such as Protein Kinase B Alpha (Akt) and PDK1. At the membrane, PDK1 (encoded by PDPK1) phosphorylates Akt at Thr308 leading to partial activation of Akt. Akt then phosphorylates varied substrates, including tuberin (encoded by TSC2), an inhibitor of mTORC1. This results in the activation of Ras Homolog Enriched in Brain (Rheb). Activated Rheb binds to and activates mTORC1. Active mTORC1 promotes protein synthesis, lipogenesis, and energy metabolism, but inhibits autophagy and lysosome biogenesis. Other regulators of mTORC1 in OS, including Neurofibromin 2 (NF2) and Glycogen Synthase Kinase 3 Beta (GSK3b), which mediates Wnt signaling to phosphorylate and promote TSC2 activity and p53 in response to DNA damage. Rapamycin selectively inhibits mTORC1. Round shape: oncogene. Rectangular shape: tumor suppressor gene (TSG). Red text: mutations identified in human OS samples [-]. Asterisks (*) denote mutations identified by Sleeping Beauty forward genetic screen []. Green background: change of expression identified by transcriptome analysis of p53 and Notch OS []. Gray text: targeted agents being tested in clinical trials. Orange bar-headed lines or arrows: drug mechanism (inhibition or activation, respectively).
